EC 1.14.15.30: 3-ketosteroid 9alpha-monooxygenase (BRENDA) (part 3 of 3)
Reaction: + 2 reduced ferredoxin [iron-sulfur] cluster + 2 H+ + = + 2 oxidized ferredoxin [iron-sulfur] cluster +

Penfield, J.S.; Worrall, L.J.; Strynadka, N.C.; Eltis, L.D. Substrate specificities and conformational flexibility of 3-ketosteroid 9alpha-hydroxylases (2014), J. Biol. Chem., 289, 25523-25536 .
Organisms: Mycobacterium tuberculosis, Mycobacterium tuberculosis H37Rv, Rhodococcus rhodochrous, Rhodococcus rhodochrous DSM 43269
Protein: kshA (P71875) (KshA) [Mycobacterium tuberculosis, Mycobacterium tuberculosis H37Rv]; kshA (F1CMX0), kshA (F1CMY8) (kshA (F1CMX0): KshA1; kshA (F1CMY8): KshA5) [Rhodococcus rhodochrous, Rhodococcus rhodochrous DSM 43269]
Reaction and mechanism: androsta-1,4-diene-3,17-dione + 2 reduced ferredoxin [iron-sulfur] cluster + 2 H+ + O2 = 9alpha-hydroxyandrosta-1,4-diene-3,17-dione + 2 oxidized ferredoxin [iron-sulfur] cluster + H2O (KshAB-catalyzed 9alpha-hydroxylation of 3-ketosteroids. 1,4-Diene ketosteroids undergo subsequent nonenzymatic cleavage of ring B and aromatization of ring A) [Rhodococcus rhodochrous, Mycobacterium tuberculosis]
Natural substrates and products: androsta-1,4-diene-3,17-dione + 2 reduced ferredoxin [iron-sulfur] cluster + 2 H+ + O2 -> 9alpha-hydroxyandrosta-1,4-diene-3,17-dione + 2 oxidized ferredoxin [iron-sulfur] cluster + H2O [Rhodococcus rhodochrous, Mycobacterium tuberculosis, Mycobacterium tuberculosis H37Rv, Rhodococcus rhodochrous DSM 43269]
Substrates and products: 1,4-androstadiene-3,17-dione + reduced ferredoxin [iron-sulfur] cluster + H+ + O2 -> 3-hydroxy-9,10-seconandrost-1,3,5(10)-triene-9,17-dione + oxidized ferredoxin [iron-sulfur] cluster + H2O [Rhodococcus rhodochrous, Rhodococcus rhodochrous DSM 43269]; 3-oxo-23,24-bisnorchol-4-en-22-oate + 2 reduced ferredoxin [iron-sulfur] cluster + 2 H+ + O2 -> 9alpha-hydroxy-3-oxo-23,24-bisnorchol-4-en-22-oate + 2 oxidized ferredoxin [iron-sulfur] cluster + H2O [Rhodococcus rhodochrous, Rhodococcus rhodochrous DSM 43269]; 3-oxo-23,24-bisnorchol-4-en-22-oate + reduced ferredoxin [iron-sulfur] cluster + H+ + O2 -> ? [Rhodococcus rhodochrous, Rhodococcus rhodochrous DSM 43269]; 3-oxo-23,24-bisnorchola-1,4-dien-22-oate-CoA + reduced ferredoxin [iron-sulfur] cluster + H+ + O2 -> ? [Rhodococcus rhodochrous]; 3-oxo-23,24-bisnorchola-1,4-diene-22-oate + 2 reduced ferredoxin [iron-sulfur] cluster + 2 H+ + O2 -> 9alpha-hydroxy-3-oxo-23,24-bisnorchola-1,4-diene-22-oate + 2 oxidized ferredoxin [iron-sulfur] cluster + H2O (low activity) [Rhodococcus rhodochrous]; 3-oxo-23,24-bisnorchola-1,4-diene-22-oate + reduced ferredoxin [iron-sulfur] cluster + H+ + O2 -> ? [Rhodococcus rhodochrous]; 3-oxo-23,24-bisnorchola-1,4-diene-22-oyl-CoA + 2 reduced ferredoxin [iron-sulfur] cluster + 2 H+ + O2 -> 9alpha-hydroxy-3-oxo-23,24-bisnorchola-1,4-diene-22-oyl-CoA + 2 oxidized ferredoxin [iron-sulfur] cluster + H2O [Rhodococcus rhodochrous]; 4-androstene-3,17-dione + reduced ferredoxin [iron-sulfur] cluster + H+ + O2 -> 9alpha-hydroxy-4-androstene-3,17-dione + oxidized ferredoxin [iron-sulfur] cluster + H2O [Rhodococcus rhodochrous]; 4-estren-3,17-dione + 2 reduced ferredoxin [iron-sulfur] cluster + 2 H+ + O2 -> 9alpha-hydroxy-4-estren-3,17-dione + 2 oxidized ferredoxin [iron-sulfur] cluster + H2O [Rhodococcus rhodochrous]; 4-estren-3,17-dione + reduced ferredoxin [iron-sulfur] cluster + H+ + O2 -> 9alpha-hydroxy-4-estren-3,17-dione + oxidized ferredoxin [iron-sulfur] cluster + H2O [Rhodococcus rhodochrous]; 5alpha-androstan-3,17-dione + reduced ferredoxin [iron-sulfur] cluster + H+ + O2 -> 9alpha-hydroxy-5alpha-androstane-3,17-dione + oxidized ferredoxin [iron-sulfur] cluster + H2O [Rhodococcus rhodochrous]; cholesterol-degrading KshAMtb from Mycobacterium tuberculosis has the highest catalytic efficiency for CoA-thioesterified substrates, substrate specificity comparisons of KSH enzymes, overview [Mycobacterium tuberculosis, Mycobacterium tuberculosis H37Rv]; enzyme KshA1 has the highest apparent catalytic efficiency (kcat/Km) for steroids with an isopropyl side chain at C17, such as 3-oxo-23,24-bisnorcholesta-1,4-diene-22-oate, substrate specificity comparisons of KSH enzymes, overview [Rhodococcus rhodochrous, Rhodococcus rhodochrous DSM 43269]; enzyme KshA5 has the highest apparent catalytic efficiency for substrates with no C17 side chain, e.g. 4-estrendione, 5alpha-androstandione, and testosterone, substrate specificity comparisons of KSH enzymes, overview [Rhodococcus rhodochrous, Rhodococcus rhodochrous DSM 43269]; testosterone + 2 reduced ferredoxin [iron-sulfur] cluster + 2 H+ + O2 -> 9alpha,17beta-dihydroxy-4-androstene-3-one + 2 oxidized ferredoxin [iron-sulfur] cluster + H2O [Rhodococcus rhodochrous]; testosterone + reduced ferredoxin [iron-sulfur] cluster + H+ + O2 -> (17beta)-9,17-dihydroxyandrost-4-en-3-one + oxidized ferredoxin [iron-sulfur] cluster + H2O [Rhodococcus rhodochrous]; testosterone + reduced ferredoxin [iron-sulfur] cluster + H+ + O2 -> ? [Rhodococcus rhodochrous]
Inhibitors (-): 3-oxo-23,24-bisnorchol-4-en-22-oate (substrate inhibition) [Rhodococcus rhodochrous]; 3-oxo-23,24-bisnorchola-1,4-diene-22-oate (strong substrate inhibition; strong substrate inhibition) [Rhodococcus rhodochrous]; 4-androstene-3,17-dione (strong substrate inhibition; strong substrate inhibition) [Rhodococcus rhodochrous]; testosterone (substrate inhibition) [Rhodococcus rhodochrous]
Ki: 0.04 mM for 3-oxo-23,24-bisnorchola-1,4-diene-22-oate (pH 7.0, 22°C) [Rhodococcus rhodochrous]; 0.11 mM for 3-oxo-23,24-bisnorchol-4-en-22-oate (pH 7.0, 22°C) [Rhodococcus rhodochrous]; 0.13 mM for testosterone (pH 7.0, 22°C) [Rhodococcus rhodochrous]
KM: steady-state kinetic analysis [Rhodococcus rhodochrous, Mycobacterium tuberculosis]; 0.0005 mM for testosterone (pH 7.0, 22°C) [Rhodococcus rhodochrous]; 0.0005 mM for 3-oxo-23,24-bisnorchola-1,4-diene-22-oate (pH 7.0, 22°C) [Rhodococcus rhodochrous]; 0.0005 mM for testosterone (isoform KshA5, at pH 7.0 and 22°C) [Rhodococcus rhodochrous]; 0.0005 mM for 3-oxo-23,24-bisnorchola-1,4-diene-22-oate (isoform KshA5, at pH 7.0 and 22°C) [Rhodococcus rhodochrous]; 0.0008 mM for 4-Estren-3,17-dione (pH 7.0, 22°C) [Rhodococcus rhodochrous]; 0.0008 mM for 4-Estren-3,17-dione (isoform KshA5, at pH 7.0 and 22°C) [Rhodococcus rhodochrous]; 0.001 mM for 3-oxo-23,24-bisnorchola-1,4-diene-22-oate (pH 7.0, 22°C) [Rhodococcus rhodochrous]; 0.001 mM for 3-oxo-23,24-bisnorchola-1,4-diene-22-oate (isoform KshA1, at pH 7.0 and 22°C) [Rhodococcus rhodochrous]; 0.0012 mM for 3-oxo-23,24-bisnorchol-4-en-22-oate (pH 7.0, 22°C) [Rhodococcus rhodochrous]; 0.0012 mM for 3-oxo-23,24-bisnorchol-4-en-22-oate (isoform KshA5, at pH 7.0 and 22°C) [Rhodococcus rhodochrous]; 0.0015 mM for O2 (pH 7.0, 22°C) [Rhodococcus rhodochrous]; 0.0015 mM for O2 (isoform KshA1, at pH 7.0 and 22°C) [Rhodococcus rhodochrous]; 0.002 mM for 3-oxo-23,24-bisnorchola-1,4-diene-22-oyl-CoA (pH 7.0, 22°C) [Rhodococcus rhodochrous]; 0.002 mM for 3-oxo-23,24-bisnorchola-1,4-dien-22-oate-CoA (isoform KshA1, at pH 7.0 and 22°C) [Rhodococcus rhodochrous]; 0.0022 mM for 3-oxo-23,24-bisnorchol-4-en-22-oate (pH 7.0, 22°C) [Rhodococcus rhodochrous]; 0.0022 mM for 3-oxo-23,24-bisnorchol-4-en-22-oate (isoform KshA1, at pH 7.0 and 22°C) [Rhodococcus rhodochrous]; 0.0061 mM for 5alpha-androstan-3,17-dione (isoform KshA5, at pH 7.0 and 22°C) [Rhodococcus rhodochrous]; 0.049 mM for O2 (pH 7.0, 22°C) [Rhodococcus rhodochrous]; 0.049 mM for O2 (isoform KshA5, at pH 7.0 and 22°C) [Rhodococcus rhodochrous]; 0.05 mM for androsta-1,4-diene-3,17-dione (pH 7.0, 22°C) [Rhodococcus rhodochrous]; 0.05 mM for 1,4-androstadiene-3,17-dione (isoform KshA1, at pH 7.0 and 22°C) [Rhodococcus rhodochrous]; 0.11 mM for testosterone (pH 7.0, 22°C) [Rhodococcus rhodochrous]; 0.11 mM for testosterone (isoform KshA1, at pH 7.0 and 22°C) [Rhodococcus rhodochrous]; 0.4 mM for 4-Estren-3,17-dione (pH 7.0, 22°C) [Rhodococcus rhodochrous]; 0.4 mM for 4-Estren-3,17-dione (isoform KshA1, at pH 7.0 and 22°C) [Rhodococcus rhodochrous]; 0.5 mM for 3-oxo-23,24-bisnorchola-1,4-diene-22-oyl-CoA (pH 7.0, 22°C) [Rhodococcus rhodochrous]; 0.5 mM for 3-oxo-23,24-bisnorchola-1,4-dien-22-oate-CoA (isoform KshA1, at pH 7.0 and 22°C) [Rhodococcus rhodochrous]
kcat: 0.5 s-1 for 4-Estren-3,17-dione (pH 7.0, 22°C) [Rhodococcus rhodochrous]; 0.5 s-1 for 3-oxo-23,24-bisnorchola-1,4-diene-22-oate (pH 7.0, 22°C) [Rhodococcus rhodochrous]; 0.5 s-1 for 4-Estren-3,17-dione (isoform KshA1, at pH 7.0 and 22°C) [Rhodococcus rhodochrous]; 0.5 s-1 for 3-oxo-23,24-bisnorchola-1,4-diene-22-oate (isoform KshA5, at pH 7.0 and 22°C) [Rhodococcus rhodochrous]; 0.6 s-1 for 3-oxo-23,24-bisnorchol-4-en-22-oate (pH 7.0, 22°C) [Rhodococcus rhodochrous]; 0.6 s-1 for 3-oxo-23,24-bisnorchol-4-en-22-oate (isoform KshA5, at pH 7.0 and 22°C) [Rhodococcus rhodochrous]; 0.7 s-1 for androsta-1,4-diene-3,17-dione (pH 7.0, 22°C) [Rhodococcus rhodochrous]; 0.7 s-1 for 1,4-androstadiene-3,17-dione (isoform KshA5, at pH 7.0 and 22°C) [Rhodococcus rhodochrous]; 0.8 s-1 for O2 (pH 7.0, 22°C) [Rhodococcus rhodochrous]; 0.8 s-1 for testosterone (pH 7.0, 22°C) [Rhodococcus rhodochrous]; 0.8 s-1 for 4-Estren-3,17-dione (pH 7.0, 22°C) [Rhodococcus rhodochrous]; 0.8 s-1 for O2 (isoform KshA5, at pH 7.0 and 22°C) [Rhodococcus rhodochrous]; 0.8 s-1 for testosterone (isoform KshA5, at pH 7.0 and 22°C) [Rhodococcus rhodochrous]; 0.8 s-1 for 5alpha-androstan-3,17-dione (isoform KshA5, at pH 7.0 and 22°C) [Rhodococcus rhodochrous]; 0.8 s-1 for 4-Estren-3,17-dione (isoform KshA5, at pH 7.0 and 22°C) [Rhodococcus rhodochrous]; 0.9 s-1 for 3-oxo-23,24-bisnorchola-1,4-diene-22-oate (pH 7.0, 22°C) [Rhodococcus rhodochrous]; 0.9 s-1 for 3-oxo-23,24-bisnorchola-1,4-diene-22-oate (isoform KshA1, at pH 7.0 and 22°C) [Rhodococcus rhodochrous]; 1.1 s-1 for 3-oxo-23,24-bisnorchola-1,4-diene-22-oyl-CoA (pH 7.0, 22°C) [Rhodococcus rhodochrous]; 1.1 s-1 for 3-oxo-23,24-bisnorchola-1,4-dien-22-oate-CoA (isoform KshA1, at pH 7.0 and 22°C) [Rhodococcus rhodochrous]; 1.3 s-1 for androsta-1,4-diene-3,17-dione (pH 7.0, 22°C) [Rhodococcus rhodochrous]; 1.3 s-1 for 1,4-androstadiene-3,17-dione (isoform KshA1, at pH 7.0 and 22°C) [Rhodococcus rhodochrous]; 1.4 s-1 for testosterone (pH 7.0, 22°C) [Rhodococcus rhodochrous]; 1.4 s-1 for testosterone (isoform KshA1, at pH 7.0 and 22°C) [Rhodococcus rhodochrous]; 1.7 s-1 for O2 (pH 7.0, 22°C) [Rhodococcus rhodochrous]; 1.7 s-1 for 3-oxo-23,24-bisnorchola-1,4-diene-22-oyl-CoA (pH 7.0, 22°C) [Rhodococcus rhodochrous]; 1.7 s-1 for O2 (isoform KshA1, at pH 7.0 and 22°C) [Rhodococcus rhodochrous]; 1.7 s-1 for 3-oxo-23,24-bisnorchola-1,4-dien-22-oate-CoA (isoform KshA1, at pH 7.0 and 22°C) [Rhodococcus rhodochrous]; 2.6 s-1 for 3-oxo-23,24-bisnorchol-4-en-22-oate (pH 7.0, 22°C) [Rhodococcus rhodochrous]; 2.6 s-1 for 3-oxo-23,24-bisnorchol-4-en-22-oate (isoform KshA1, at pH 7.0 and 22°C) [Rhodococcus rhodochrous]
kcat/KM: 1.2 mM-1 s-1 for 4-Estren-3,17-dione (pH 7.0, 22°C) [Rhodococcus rhodochrous]; 1.2 mM-1 s-1 for 4-Estren-3,17-dione (isoform KshA1, at pH 7.0 and 22°C) [Rhodococcus rhodochrous]; 3.7 mM-1 s-1 for 3-oxo-23,24-bisnorchola-1,4-diene-22-oyl-CoA (pH 7.0, 22°C) [Rhodococcus rhodochrous]; 3.7 mM-1 s-1 for 3-oxo-23,24-bisnorchola-1,4-dien-22-oate-CoA (isoform KshA1, at pH 7.0 and 22°C) [Rhodococcus rhodochrous]; 13 mM-1 s-1 for testosterone (pH 7.0, 22°C) [Rhodococcus rhodochrous]; 13 mM-1 s-1 for testosterone (isoform KshA1, at pH 7.0 and 22°C) [Rhodococcus rhodochrous]; 17 mM-1 s-1 for O2 (pH 7.0, 22°C) [Rhodococcus rhodochrous]; 17 mM-1 s-1 for O2 (isoform KshA5, at pH 7.0 and 22°C) [Rhodococcus rhodochrous]; 27 mM-1 s-1 for androsta-1,4-diene-3,17-dione (pH 7.0, 22°C) [Rhodococcus rhodochrous]; 27 mM-1 s-1 for 1,4-androstadiene-3,17-dione (isoform KshA1, at pH 7.0 and 22°C) [Rhodococcus rhodochrous]; 140 mM-1 s-1 for 5alpha-androstan-3,17-dione (isoform KshA5, at pH 7.0 and 22°C) [Rhodococcus rhodochrous]; 500 mM-1 s-1 for 3-oxo-23,24-bisnorchol-4-en-22-oate (pH 7.0, 22°C) [Rhodococcus rhodochrous]; 500 mM-1 s-1 for 3-oxo-23,24-bisnorchol-4-en-22-oate (isoform KshA5, at pH 7.0 and 22°C) [Rhodococcus rhodochrous]; 600 mM-1 s-1 for 3-oxo-23,24-bisnorchola-1,4-diene-22-oyl-CoA (pH 7.0, 22°C) [Rhodococcus rhodochrous]; 600 mM-1 s-1 for 3-oxo-23,24-bisnorchola-1,4-dien-22-oate-CoA (isoform KshA1, at pH 7.0 and 22°C) [Rhodococcus rhodochrous]; 900 mM-1 s-1 for 3-oxo-23,24-bisnorchola-1,4-diene-22-oate (pH 7.0, 22°C) [Rhodococcus rhodochrous]; 900 mM-1 s-1 for 3-oxo-23,24-bisnorchola-1,4-diene-22-oate (isoform KshA1, at pH 7.0 and 22°C) [Rhodococcus rhodochrous]; 1000 mM-1 s-1 for 4-Estren-3,17-dione (pH 7.0, 22°C) [Rhodococcus rhodochrous]; 1000 mM-1 s-1 for 3-oxo-23,24-bisnorchola-1,4-diene-22-oate (pH 7.0, 22°C) [Rhodococcus rhodochrous]; 1000 mM-1 s-1 for 4-Estren-3,17-dione (isoform KshA5, at pH 7.0 and 22°C) [Rhodococcus rhodochrous]; 1000 mM-1 s-1 for 3-oxo-23,24-bisnorchola-1,4-diene-22-oate (isoform KshA5, at pH 7.0 and 22°C) [Rhodococcus rhodochrous]; 1100 mM-1 s-1 for O2 (pH 7.0, 22°C) [Rhodococcus rhodochrous]; 1100 mM-1 s-1 for O2 (isoform KshA1, at pH 7.0 and 22°C) [Rhodococcus rhodochrous]; 1200 mM-1 s-1 for 3-oxo-23,24-bisnorchol-4-en-22-oate (pH 7.0, 22°C) [Rhodococcus rhodochrous]; 1200 mM-1 s-1 for 3-oxo-23,24-bisnorchol-4-en-22-oate (isoform KshA1, at pH 7.0 and 22°C) [Rhodococcus rhodochrous]; 1500 mM-1 s-1 for testosterone (pH 7.0, 22°C) [Rhodococcus rhodochrous]; 1500 mM-1 s-1 for testosterone (isoform KshA5, at pH 7.0 and 22°C) [Rhodococcus rhodochrous]
Function: the enzyme has a steroid-binding pocket with the substrate's C17 oriented toward the active site opening. Comparisons suggest that Tyr245 and Phe297 are determinants of KshA1 specificity. The enzyme has a flexible 16-residue mouth loop, which in some structures completely occlude the substrate-binding pocket from the bulk solvent [Rhodococcus rhodochrous, Mycobacterium tuberculosis]; the enzyme has a steroid-binding pocket with the substrate's C17 oriented toward the active site opening. The enzyme has a flexible 16-residue mouth loop, which in some structures completely occlude the substrate-binding pocket from the bulk solvent. The catalytic iron andalpha-helices harboring its ligands are displaced up to 4.4 A in theKshA5substrate complexes as compared with substrate-free KshA, suggesting that Rieske oxygenases may have a dynamic nature similar to cytochrome P450 [Rhodococcus rhodochrous]; physiological function (KshA is the oxygenase component of 3-ketosteroid 9alpha-hydroxylase, a Rieske oxygenase involved in the bacterial degradation of steroids) [Mycobacterium tuberculosis, Rhodococcus rhodochrous]; physiological function (KshA is the oxygenase component of 3-ketosteroid 9alpha-hydroxylase, a Rieske oxygenase involved in the bacterial degradation of steroids. KshA1 has a role in bile acid catabolism) [Rhodococcus rhodochrous]
Subunits: KshAB is a two-component Rieske oxygenase comprising an oxygenase (KshA) and a reductase (KshB), structures comparisons of different KSH enzymes [Rhodococcus rhodochrous]; KshAB is a two-component Rieske oxygenase comprising an oxygenase (KshA) and a reductase (KshB), structures comparisons of different KSH enzymes. The substrate binding residues within the active site pocket are positioned nearly identically in enzyme KshA1 from Rhodococcus rhodochrous and KshA from Mycobacterium tuberculosis [Rhodococcus rhodochrous, Mycobacterium tuberculosis]
pH optimum: 7 (assay at) [Rhodococcus rhodochrous, Mycobacterium tuberculosis]
Temperature optimum: 22 °C (assay at) [Rhodococcus rhodochrous, Mycobacterium tuberculosis]
Crystal structure: in complex with 1,4-androstadiene-3,17-dione or 3-oxo-23,24-bisnorchola-1,4-dien-22-oate-CoA, hanging drop vapor diffusion method, using 500 mM NaH2PO4, 125 mM K2HPO4, 4% (w/v) PEG-1000 or 2% (w/v) PEG-3000, 20 mM Tris, 100 mM phosphate-citrate, pH 4.2 [Rhodococcus rhodochrous]; purified recombinant enzyme in complex with substrate androsta-1,4-diene-3,17-dione, using 500 mM NaH2PO4, 125 mM K2HPO4, 4% PEG 1000, 20 mM Tris, 100 mM phosphate-citrate, pH 4.2, X-ray diffraction structure determination and analysis at 2.46-2.52 A resolution [Mycobacterium tuberculosis]; purified recombinant enzyme in complex with substrates androsta-1,4-diene-3,17-dione and 3-oxo-23,24-bisnorcholesta-1,4-diene-22-oate and enzyme KshA5. Attempts to crystallize KshA1 alone are unsuccessful, crystals are serendipitously obtained from a mixture of KshA1, KshA5, and 1,4-BNC-CoA. Pyramid-shaped light brown crystals grow over 2 weeks from a 0.0015 ml drop containing equal volumes of KshA1 with 1,4-BNC-CoA, KshA5, and well solution containing 500 mM NaH2PO4, 125 mM K2HPO4, 4% PEG 1000, 20 mM Tris, 100 mM phosphate-citrate, pH 4.2, X-ray diffraction structure determination and analysis at 2.45-2.52 A resolution [Rhodococcus rhodochrous]; purified recombinant enzyme in complex with substrates androsta-1,4-diene-3,17-dione and 3-oxo-23,24-bisnorcholesta-1,4-diene-22-oate, KshA5 is crystallized in complex with 1,4-BNC-CoA using 0.8 M NaH2PO4, 0.2 M K2HPO4, 0.25 M (NH4)2SO4, 20 mM CHES, 40 mM NaCl, and 0.1 M phosphate-citrate, pH 4.2, and crystallized in complex with ADD using 0.8 M NaH2PO4, 0.2 M K2HPO4, 2% PEG 3000, 20 mM CHES, 0.1 M phosphate-citrate, pH 4.2, X-ray diffraction structure determination and analysis at 1.92 A and 2.6 A resolution, respectively [Rhodococcus rhodochrous]
Cloning: expressed in Escherichia coli GJ1158 cells [Rhodococcus rhodochrous]
Purification: Ni-Sepharose column chromatography and Source 15Q column chromatography [Rhodococcus rhodochrous]
Names used: 3-ketosteroid 9alpha-hydroxylase [Rhodococcus rhodochrous, Mycobacterium tuberculosis]; KshA [Mycobacterium tuberculosis]; KshA1 [Rhodococcus rhodochrous]; KshA1 (oxygenase component of 3-ketosteroid 9alpha-hydroxylase) [Rhodococcus rhodochrous]; KshA5 [Rhodococcus rhodochrous]; KshA5 (oxygenase component of 3-ketosteroid 9alpha-hydroxylase) [Rhodococcus rhodochrous]; KshAB [Rhodococcus rhodochrous, Mycobacterium tuberculosis]; KshAMt [Mycobacterium tuberculosis]; Rv3526 [Mycobacterium tuberculosis]

Guevara, G.; Heras, L.F.L.; Perera, J.; Llorens, J.M.N. Functional characterization of 3-ketosteroid 9alpha-hydroxylases in Rhodococcus ruber strain chol-4 (2017), J. Steroid Biochem. Mol. Biol., 172, 176-187 .
Organisms: Rhodococcus ruber, Rhodococcus ruber Chol-4
Protein: kshA (I0B6I9) (kshA (I0B6I9): KshA) [Rhodococcus ruber, Rhodococcus ruber Chol-4]
Natural substrates and products: 4-androstene-3,17-dione + 2 reduced ferredoxin [iron-sulfur] cluster + 2 H+ + O2 -> 9alpha-hydroxy-4-androstene-3,17-dione + 2 oxidized ferredoxin [iron-sulfur] cluster + H2O [Rhodococcus ruber, Rhodococcus ruber Chol-4]; androsta-1,4-diene-3,17-dione + 2 reduced ferredoxin [iron-sulfur] cluster + 2 H+ + O2 -> 9alpha-hydroxyandrosta-1,4-diene-3,17-dione + 2 oxidized ferredoxin [iron-sulfur] cluster + H2O [Rhodococcus ruber, Rhodococcus ruber Chol-4]
Substrates and products: 1,4-androstadiene-3,17-dione + 2 reduced ferredoxin [iron-sulfur] cluster + H+ + O2 -> 9alpha-hydroxy-1,4-androstadiene-3,17-dione + 2 oxidized ferredoxin [iron-sulfur] cluster + H2O [Rhodococcus ruber, Rhodococcus ruber Chol-4]; 4-androstene-3,17-dione + 2 reduced ferredoxin [iron-sulfur] cluster + H+ + O2 -> 9alpha-hydroxy-4-androsten-3,17-dione + 2 oxidized ferredoxin [iron-sulfur] cluster + H2O [Rhodococcus ruber, Rhodococcus ruber Chol-4]; cholestenone + 2 reduced ferredoxin [iron-sulfur] cluster + H+ + O2 -> ? [Rhodococcus ruber, Rhodococcus ruber Chol-4]; cholic acid + 2 reduced ferredoxin [iron-sulfur] cluster + H+ + O2 -> ? [Rhodococcus ruber, Rhodococcus ruber Chol-4]; dehydroepiandrosterone + 2 reduced ferredoxin [iron-sulfur] cluster + H+ + O2 -> ? [Rhodococcus ruber, Rhodococcus ruber Chol-4]; dehydroepiandrosterone + NADH + H+ + O2 -> 3beta,9alpha-dihydroxy-5-androstene-17-one + 2 oxidized ferredoxin [iron-sulfur] cluster + H2O [Rhodococcus ruber, Rhodococcus ruber Chol-4]; isozyme KshA2 is only able to act on substrates with a short side chain in Rhodococcus ruber [Rhodococcus ruber, Rhodococcus ruber Chol-4]; phytosterol + 2 reduced ferredoxin [iron-sulfur] cluster + H+ + O2 -> ? [Rhodococcus ruber]; pregnenolone + 2 reduced ferredoxin [iron-sulfur] cluster + H+ + O2 -> ? [Rhodococcus ruber]; sodium acetate + 2 reduced ferredoxin [iron-sulfur] cluster + H+ + O2 -> ? [Rhodococcus ruber]; testosterone + 2 reduced ferredoxin [iron-sulfur] cluster + H+ + O2 -> ? [Rhodococcus ruber]
Function: malfunction (Rhodococcus ruber strains devoid of any KshAB activity (DELTAkshB or DELTAkshA1,2,3 strains) are able to grow in cholesterol although 10times slower than the wild-type strain. This growth is due to the degradation of the side chain, a process that has been described to occur at different steps of the pathway being independent of the polycyclic ring opening. In the strain the side chain degradation process does not depend on any KshAB activity) [Rhodococcus ruber]; metabolism (isoform KshA1 is a more versatile enzyme related to the cholic acid catabolism, although it also collaborates with KshA2 or KshA3 activities in the catabolism of steroids) [Rhodococcus ruber]; molecular modelling of KshA, structure comparisons of KshAB enzyme, detailed overview [Rhodococcus ruber]; physiological function (3-ketosteroid-9alpha-hydroxylase is a key enzyme in the general scheme of the bacterial steroid catabolism in combination with a 3-ketosteroid-DELTA1-dehydrogenase activity (KstD), being both responsible of the steroid nucleus (rings A/B) breakage. KshAB initiates the opening of the steroid ring by the 9alpha-hydroxylation of the C9 carbon of 4-ene-3-oxosteroids (e.g. AD) or 1,4-diene-3-oxosteroids (e.g. ADD), transforming them into 9alpha-hydroxy-4-androsten-3,17-dione or 9alpha-hydroxy-1,4-androstadiene-3,17-dione, respectively) [Rhodococcus ruber]
Variants: construction of chol-4 enzyme DELTAkshA1,2,3 deletion mutants, genetic complementation of the DELTAkshA1,2,3 strain with KshA1 perfectly restores growth in CHO or cholic acid but not in androsta-4-ene-3,17-dione, androsta-1,4-diene-3,17-dione or DHEA, whereas the DELTAkshA2,3 does it to certain point. Mutant DELTAKshA3 can only grow using cholesterol as carbon source. KshA2 is only able to act on substrates with a short side chain [Rhodococcus ruber]
Subunits: enzyme domain structure, molecular modelling of KshA, structure comparisons of KshAB enzyme, detailed overview [Rhodococcus ruber]
Cloning: gene kshA, DNA and amino acid sequence determination and analysis, sequence comparisons [Rhodococcus ruber]
Names used: 3-ketosteroid 9alpha-hydroxylase [Rhodococcus ruber]; 3-ketosteroid-9alpha-hydroxylase [Rhodococcus ruber]; androsta-1,4-diene-3,17-dione, NADH:oxygen oxidoreductase (9alpha-hydroxylating) [Rhodococcus ruber]; KshA [Rhodococcus ruber]; KshA1 (isoform) [Rhodococcus ruber]; KshA2 (isoform) [Rhodococcus ruber]; KshA3 (isoform) [Rhodococcus ruber]; KshAB [Rhodococcus ruber]; KshB [Rhodococcus ruber]

Yeh, C.H.; Kuo, Y.S.; Chang, C.M.; Liu, W.H.; Sheu, M.L.; Meng, M. Deletion of the gene encoding the reductase component of 3-ketosteroid 9alpha-hydroxylase in Rhodococcus equi USA-18 disrupts sterol catabolism, leading to the accumulation of 3-oxo-23,24-bisnorchola-1,4-dien-22-oic acid and 1,4-androstadiene-3,17-dione (2014), Microb. Cell Fact., 13, 130 .
Organisms: Rhodococcus equi, Rhodococcus equi 103S
Protein: A0A060CNE1 (i.e. Rhodococcus hoagii) [Rhodococcus equi, Rhodococcus equi 103S]
Natural substrates and products: 3-oxo-23,24-bisnorchola-1,4-dien-22-oate + 2 reduced ferredoxin [iron-sulfur] cluster + 2 H+ + O2 -> 9alpha-hydroxy-3-oxo-23,24-bisnorchol-4-en-22-oate + 2 oxidized ferredoxin [iron-sulfur] cluster + H2O [Rhodococcus equi, Rhodococcus equi 103S]; androsta-1,4-diene-3,17-dione + 2 reduced ferredoxin [iron-sulfur] cluster + 2 H+ + O2 -> 9alpha-hydroxyandrosta-1,4-diene-3,17-dione + 2 oxidized ferredoxin [iron-sulfur] cluster + H2O [Rhodococcus equi, Rhodococcus equi 103S]
Function: malfunction (deletion of the gene encoding the reductase component KshB of 3-ketosteroid 9alpha-hydroxylase in Rhodococcus equi strain USA-18 disrupts sterol catabolism, leading to the accumulation of 3-oxo-23,24-bisnorchola-1,4-dien-22-oic acid and 1,4-androstadiene-3,17-dione) [Rhodococcus equi]
Variants: deletion of the gene encoding the reductase component KshB of 3-ketosteroid 9alpha-hydroxylase in Rhodococcus equi strain USA-18 by a PCR-targeted gene disruption method results in a mutant strain that accumulates up to 0.58 mg/ml 1,4-androstadiene-3,17-dione in the culture medium when 0.2% cholesterol is used as the carbon source. The mutant also accumulates 3-oxo-23,24-bisnorchola-1,4-dien-22-oic acid (DELTA1,4-BNC). 1,4-Androstadiene-3,17-dione in strain USA-18DELTAB8 preferentially imposes a feedback inhibition on the enzymes involved in the side chain oxidation of DELTA1,4-BNC, but not DELTA4-BNC. Mutant phenotypes, overview [Rhodococcus equi]
Temperature optimum: 37 °C (in vivo assay at) [Rhodococcus equi]
Cloning: gene A5N73_13410, sequence comparisons [Rhodococcus equi]
Names used: 3-ketosteroid 9alpha-hydroxylase [Rhodococcus equi]; A5N73_13410 [Rhodococcus equi]

Zhang, X.; Rao, Z.; Zhang, L.; Xu, M.; Yang, T. Efficient 9alpha-hydroxy-4-androstene-3,17-dione production by engineered Bacillus subtilis co-expressing Mycobacterium neoaurum 3-ketosteroid 9alpha-hydroxylase and B. subtilis glucose 1-dehydrogenase with NADH regeneration (2016), SpringerPlus, 5, 1207 .
Organisms: Mycolicibacterium neoaurum, Mycolicibacterium neoaurum JC-12
Protein: A0A0F7JI94, kstR (D2Y640) (A0A0F7JI94, kstR (D2Y640): genes kshA and kshB encoding the enzyme subunits KshA and KshB; A0A0F7JI94, kstR (D2Y640): subunit KshA and subunit KshB) [Mycolicibacterium neoaurum, Mycolicibacterium neoaurum JC-12]
Natural substrates and products: 1,4-androstadiene-3,17-dione + 2 reduced ferredoxin [iron-sulfur] cluster + 2 H+ + O2 -> 9alpha-hydroxy-1,4-androstadiene-3,17-dione + 2 oxidized ferredoxin [iron-sulfur] cluster + H2O [Mycolicibacterium neoaurum, Mycolicibacterium neoaurum JC-12]; 4-androstene-3,17-dione + 2 reduced ferredoxin [iron-sulfur] cluster + 2 H+ + O2 -> 9alpha-hydroxy-4-androstene-3,17-dione + 2 oxidized ferredoxin [iron-sulfur] cluster + H2O [Mycolicibacterium neoaurum, Mycolicibacterium neoaurum JC-12]; 4-androstene-3,17-dione + 2 reduced ferredoxin [iron-sulfur] cluster + H+ + O2 -> 9alpha-hydroxy-4-androstene-3,17-dione + 2 oxidized ferredoxin [iron-sulfur] cluster + H2O [Mycolicibacterium neoaurum, Mycolicibacterium neoaurum JC-12]; Mycobacterium neoaurum strain JC-12 is a 4-androstene-3,17-dione and 1,4-androstadiene-3,17-dione producing strain [Mycolicibacterium neoaurum, Mycolicibacterium neoaurum JC-12]
Substrates and products: KshB, the reductase component of KSH, accepts electrons from NADH and transfers it to oxygenase component KshA, the cooperation of KshA and KshB is critically important for maintaining KSH activity [Mycolicibacterium neoaurum, Mycolicibacterium neoaurum JC-12]
Inhibitors (-): Co2+ [Mycolicibacterium neoaurum]; Cu2+ [Mycolicibacterium neoaurum]; Fe3+ [Mycolicibacterium neoaurum]; Ni2+ [Mycolicibacterium neoaurum]; Zn2+ [Mycolicibacterium neoaurum]
Specific activity: 0.57 µmol/min/mg (recombinant enzyme from Bacillus subtilis, pH 7.0, 22°C) [Mycolicibacterium neoaurum]
Function: metabolism (3-ketosteroid 9alpha-hydroxylase is a key enzyme in steroid metabolism and can catalyze the transformation of 4-androstene-3,17-dione to 9alpha-hydroxy-4-androstene-3,17-dione) [Mycolicibacterium neoaurum]
Variants: efficient 9alpha-hydroxy-4-androstene-3,17-dione production by engineered Bacillus subtilis co-expressing Mycobacterium neoaurum 3-ketosteroid 9alpha-hydroxylase and Bacillus subtilis glucose 1-dehydrogenase with NADH regeneration [Mycolicibacterium neoaurum]
Subunits: x * 378000, subunit KshB, SDS-PAGE [Mycolicibacterium neoaurum]; x * 451000, subunit KshA, SDS-PAGE [Mycolicibacterium neoaurum]; enzyme KSH consists of KshA and KshB components [Mycolicibacterium neoaurum]
pH optimum: 7 [Mycolicibacterium neoaurum]; 7 (assay at) [Mycolicibacterium neoaurum]
Temperature optimum: 33 °C [Mycolicibacterium neoaurum]; 33 °C (recombinant enzyme) [Mycolicibacterium neoaurum]
Storage: -20°C and 0°C, 50 mM Tris-HCl buffer (pH 7.0), 24 h, 28% and 67% loss of activity, respectively [Mycolicibacterium neoaurum]
Cloning: expressed in Bacillus subtilis strain 168 [Mycolicibacterium neoaurum]; genes kshA and kshB, DNA and amino acid sequence determination and analysis, cloning into plasmid pMA5, recombinant expression of C-terminally His-tagged KshA and KshB in Bacillus subtilis strain 168, coexpression with Bacillus subtilis glucose 1-dehydrogenase, method development and evaluation, overview. KSH activity can only be detected when KshA and KshB are coexpressed [Mycolicibacterium neoaurum]
Purification: recombinant His-tagged KshA and KshB from Bacillus subtilis strain 168 by nickel affinity chromatography [Mycolicibacterium neoaurum]
Names used: 3-ketosteroid 9alpha-hydroxylase [Mycolicibacterium neoaurum]; KSH [Mycolicibacterium neoaurum]; KshA (reductase subunit) [Mycolicibacterium neoaurum]; KshB (oxygenase subunit) [Mycolicibacterium neoaurum]